glycerol degradation I in an organism that the file does not name
Subsystem of OptFlux repository model iMF721, a genome-scale metabolic model of an organism that the file does not name. It holds 1 reaction and 1 gene.
The model file names no subsystems; reactions are grouped by the subsystem or pathway that their identifiers have in BiGG, VMH, KEGG or MetaCyc, so a group may be only a fragment of its pathway.

1. glycerol transport in/out via diffusion reversible (rxn05581)
   Glycerol [cytosol] ⇌ Glycerol [extracellular]
   Genes: PSHAb0552